CNOT3: pathway-derived functional interactions
Reactome functional interaction network. Organism: Homo sapiens.

- CNOT3 acts on [catalysis, same complex, shared input] EIF4A1, EIF4A2, EIF4A3, EIF4B, EIF4E, EIF4G1, PABPC1, PAIP1.
- CNOT3 is acted on by [expression control] FOS, NFYA, NFYB, PBX3, SP1.
- CNOT3 is functionally linked, without direction, to [same complex, shared input] BTG2, BTG4, PABPN1L, ZFP36L2.
- CNOT3 is functionally linked, without direction, to [same complex] CNOT1, CNOT10, CNOT11, CNOT2, CNOT4, CNOT6, CNOT6L, CNOT7, CNOT8, CNOT9, TNKS1BP1.